Reaction: H2O + 6-Hydroxymethylpterin <-> NH3 + 2,4-Dihydroxy-6-hydroxymethylpteridine (SABIO-RK)

Agrobacterium tumefaciens: pterin deaminase (EC 3.5.4.11), codAch2 (B9J8S0). Source: Assignment of pterin deaminase activity to an enzyme of unknown function guided by homology modeling and docking (PMID 23256477).
  H2O + 6-Hydroxymethylpterin => 2,4-Dihydroxy-6-hydroxymethylpteridine + NH3; recombinant; pH 7.7; kcat 28 ± 1 s^-1, kcat/Km(6-Hydroxymethylpterin) 1.2e+06 M^-1 s^-1, Km(6-Hydroxymethylpterin) 2.3e-05 ± 3e-06 M